ATM kinase activity downregulates c-FLIPL and c-FLIPS at the protein level and connects DNA damage signaling to TRAIL-induced apoptosis signaling pathway
Targeting the Anti-Apoptotic Protein c-FLIP for Cancer Therapy. Ahmad R. Safa, et al. Cancers (Basel). 2011 Jun;3(2):1639-1671. PMC3281420, F4

ATM kinase activity downregulates c-FLIPL and c-FLIPS at the protein level and connects DNA damage signaling to TRAIL-induced apoptosis signaling pathway. DNA damaging agents induce ATM activation, which promotes c-FLIPL protein degradation and c-FLIPS downregulation through an unknown mechanism (Stagni et al. []).

Candidate Homo sapiens genes, from OCR of the figure and alias matching: FADD, TNFRSF10B, TNFSF10, ATM, TNFRSF10A
